Phloem, root
Arabidopsis thaliana, GreenCells

Tissue: root

Markers from single-cell data (lncRNA) (26):
- EL0097
- ATHA_LNC000155
- ATHA_LNC000309
- STRG.10467
- ATHA_LNC000064
- ATHA_LNC000571
- AT1G04183 (ncRNA)
- AT1G07407 (ncRNA)
- AT1G69572 (ncRNA)
- STRG.12999
- AT1G29785 (ncRNA)
- AT2G26355 (ncRNA)
- ATHA_LNC000143
- STRG.5095
- AT3G06355 (ncRNA)
- STRG.14766
- ATHA_LNC000485
- STRG.13682
- STRG.20738
- STRG.9278
- STRG.8749
- STRG.6848
- STRG.5933
- ATHA_LNC000364
- ATHA_LNC000622
- STRG.17604
